Plasmodium proteins involved in host immune evasion

Organism: Plasmodium falciparum 3D7
Source: Malaria Parasite Metabolic Pathways (MPMP)

Proteins in the map:
- PF3D7_1342500: sporozoite protein essential for cell traversal
- PF3D7_0408700: perforin-like protein 1
- PF3D7_1335900: sporozoite surface protein 2 thrombospondin-related anonymous protein
- PF3D7_0304600: circumsporozoite (CS) protein
- PF3D7_0930300: merozoite surface protein 1
- PF3D7_1147800: membrane associated erythrocyte binding-like protein
- PF3D7_0300800: rifin PIR protein
- PF3D7_0101800: stevor PIR protein
- PF3D7_1200610
- PF3D7_1346800: 6-cysteine protein p47
- PF3D7_0620000: PIMMS43 protein
- PF3D7_1364100: 6-cysteine protein p92
- PF3D7_0918000: glideosome-associated protein 50 secreted acid phosphatase
- PF3D7_0424200: reticulocyte binding protein homologue 4
- PF3D7_1200600: erythrocyte membrane protein 1, PfEMP1

Category: Morphology and Pathology > Immunity
